A lipid-related gene of Rattus norvegicus (LIPID MAPS Proteome Database).

KEGG pathways: RNA degradation
Reactome pathways: Deadenylation-dependent mRNA decay; Deadenylation of mRNA; Gene Expression
GO function: poly(A) RNA binding (IEA); poly(A)-specific ribonuclease activity (IEA)
GO process: negative regulation of intracellular estrogen receptor signaling pathway (IEA); negative regulation of retinoic acid receptor signaling pathway (IEA); negative regulation of transcription from RNA polymerase II promoter (IEA); positive regulation of cytoplasmic mRNA processing body assembly (IEA); positive regulation of nuclear-transcribed mRNA catabolic process, deadenylation-dependent decay (IEA); positive regulation of nuclear-transcribed mRNA poly(A) tail shortening (IEA); regulation of stem cell maintenance (IEA); trophectodermal cell differentiation (IEA)
GO component: CCR4-NOT complex (IEA); cytoplasmic mRNA processing body (IEA); extracellular space (IEA); nucleus (IEA); peroxisomal membrane (IEA)
Domains: CCR4-Not complex component, Not1, C-terminal; CCR4-Not complex, Not1 subunit, domain of unknown function DUF3819

Together, these records describe Cnot1, CCR4-NOT transcription complex, subunit 1 (Rattus norvegicus).